Glucose-6-phosphate 1-dehydrogenase (zwf, b1852, UniProt P0AC53); also called G6PD

Organism: Escherichia coli K-12 MG1655
EC: 1.1.1.49
General function: Involved in glucose-6-phosphate dehydrogenase activity
Specific function: D-glucose 6-phosphate + NADP(+) = D-glucono- 1,5-lactone 6-phosphate + NADPH

Metabolites
6-Phosphonoglucono-D-lactone; beta-D-Glucose 6-phosphate; Glucose 6-phosphate; Hydrogen ion; NADP; NADPH

Gene Ontology
Function: binding; catalytic activity; glucose-6-phosphate dehydrogenase activity; NADP or NADPH binding; nucleotide binding; oxidoreductase activity; oxidoreductase activity, acting on CH-OH group of donors; oxidoreductase activity, acting on the CH-OH group of donors, NAD or NADP as acceptor
Process: alcohol metabolic process; glucose metabolic process; hexose metabolic process; metabolic process; monosaccharide metabolic process; oxidation reduction; small molecule metabolic process

References
PMID 9278503, PMID 8344525, PMID 7973728, PMID 16738553, PMID 9097040, PMID 1704005